Reaction catalysed:
- nitrous oxide + 2 Fe(III)-[cytochrome c] + H2O = 2 nitric oxide + 2 Fe(II)-[cytochrome c] + 2 H(+)
Rhea reactions: nitrous oxide + 2 Fe(III)-[cytochrome c] + H2O = 2 nitric oxide + 2 Fe(II)-[cytochrome c] + 2 H(+) (RHEA:30211)
Pathways recorded on its proteins:
- Nitrogen metabolism; nitrate reduction (denitrification); dinitrogen from nitrate (2)

Swiss-Prot proteins (2 in 2 organisms):
- Pseudomonas aeruginosa (strain ATCC 15692 / DSM 22644 / CIP 104116 / JCM 14847 / LMG 12228 / 1C / PRS 101 / PAO1): norB (Q59647)
- Stutzerimonas stutzeri (Pseudomonas stutzeri): norB (P98008)

This is EC 1.7.2.5, nitric-oxide reductase (cytochrome c).
Class: Oxidoreductases (EC 1.-.-.-) > Acting on other nitrogenous compounds as donors (EC 1.7.-.-) > With a cytochrome as acceptor (EC 1.7.2.-)
Comments:
- The enzyme from Pseudomonas aeruginosa contains a dinuclear center comprising a non-heme iron center and heme b3, plus heme c, heme b and calcium; the acceptor is cytochrome c551.
- Formerly EC 1.7.99.7.
